SDF2L1 (stromal cell-derived factor 2-like 1)
Signalling relations curated in SPIKE. Organism: Homo sapiens.

Upstream: MYC activates (+) SDF2L1 by transcription regulation. MYC putative target genes [Zeller 2006, PMID 17093053]